Organism: Homo sapiens
Cofactors: Heme
EC: 1.14.13.199; 1.14.13.-; 1.14.13.30

Function:
Cytochromes P450 are a group of heme-thiolate monooxygenases. This enzyme requires molecular oxygen and NADPH for the omega-hydroxylation of LTB4, a potent chemoattractant for polymorphonuclear leukocytes.

Reactions catalysed:
Arachidonic acid + NADPH + Oxygen => 20-Hydroxyeicosatetraenoic acid + NADP + Water

Enzyme or complex: Leukotriene-B(4) omega-hydroxylase 2 (CYP4F3, UniProt Q08477)